Organism: Escherichia coli K-12

Function:
Involved in transmembrane transport. Involved in excretion of nitrite produced by the dissimilatory reduction of nitrate.

Transport:
Nitrate: Periplasmic Space => Cytosol; Nitrite: Periplasmic Space <= Cytosol; transporter in Inner Membrane
Nitrite: Periplasmic Space => Cytosol; transporter in Inner Membrane

Enzyme or complex: nitrate:nitrite antiporter NarK (Nitrite extrusion protein 1, narK, UniProt P10903)